L-thyroxine(1-)
Type: chemical
Organism: Homo sapiens
Identifier: CHEBI:60302

Targets:
- L-thyroxine(1-) (chemical) down-regulates the activity of UGT1A1 by chemical inhibition. PMID 21030469